Ethyl butyrylacetate (cpd01905) in ModelSEED biochemistry

formula C8H14O3, charge 0, mass 158.0; SMILES CCCC(=O)CC(=O)OCC; InChIKey KQWWVLVLVYYYDT-UHFFFAOYSA-N

Synonyms: Ethyl 3-oxohexanoate; ethyl 3-oxohexanoate; ethyl-3-oxohexanoate

KEGG C02975; MetaCyc ETHYL-3-OXOHEXANOATE; ChEBI 18119

Formed in:
- NADP + Ethyl (R)-3-hydroxyhexanoate <=> NADPH + H+ + Ethyl butyrylacetate (rxn02872, EC 1.1.1.279)
- NADP + Ethyl (S)-3-hydroxyhexanoate <=> NADPH + H+ + Ethyl butyrylacetate (rxn02873, EC 1.1.1.280)